Neuroimmune interactions and kidney disease
Neuroimmune interactions and kidney disease. Sho Hasegawa, et al. Kidney Res Clin Pract. 2019 Sep;38(3):282-294. PMC6727900, F1

The cholinergic anti-inflammatory pathway bridges the nervous and immune systems. Afferent vagus nerves are stimulated by proinflammatory cytokines. The signal activates efferent vagus nerves via the nucleus tractus solitarius (NTS) and dorsal motor nucleus of the vagus (DMV) in the brain. Activated efferent vagus nerves stimulate splenic nerves, resulting in release of norepinephrine (NE). CD4-positive T cells in the spleen release acetylcholine (ACh) after NE binds to β2 adrenergic receptors (β2AR). Alpha 7 subunit of the nicotinic acetylcholine receptor (α7nAChR)-positive macrophages receive Ach, leading to anti-inflammatory responses such as release of tumor necrosis factor alpha (TNF-α). The dotted lines are strongly suggested, though not conclusively proven, pathways.SGN, sympathetic ganglionic neuron; SPGN, sympathetic preganglionic neuron.

Automatic matches of the figure's words to Homo sapiens gene names (unchecked): C1S, NTS, C1QA, C1QB, FGFR3, TNF, C1R, ADRB2, C1QC
